Organism: Escherichia coli K-12
Cofactors: Magnesium
EC: 6.2.1.1

Reactions catalysed
Acetic acid + Adenosine triphosphate + Coenzyme A => Pyrophosphate + Adenosine monophosphate + Acetyl-CoA

Function
Involved in acetate-CoA ligase activity. Enables the cell to use acetate during aerobic growth to generate energy via the TCA cycle, and biosynthetic compounds via the glyoxylate shunt. Acetylates CheY, the response regulator involved in flagellar movement and chemotaxis.

Enzyme or complex: acetyl-CoA synthetase (AMP-forming) (Acetyl-coenzyme A synthetase, acs, UniProt P27550)